Reaction: NAD(P) + a 5,6-dihydrouracil20b in tRNA = NAD(P)H + a uracil20b in tRNA
Not balanced or not checked.

The same reaction in each source database:
- MetaCyc: a 5,6-dihydrouracil20b in tRNA + NAD(P)+ <= a uracil20b in tRNA + NAD(P)H + H+
- ModelSEED: 56-Dihydrouracil20b-in-tRNAs + NAD-P-OR-NOP = H+ + NADH-P-OR-NOP + Uracil20b-in-tRNAs

Names: tRNA-dihydrouridine20a/20b synthase [NAD(P)+]; Dus4p; RXN-12476.c; tRNA-5,6-dihydrouracil20a/20b:NAD(P)+ oxidoreductase; tRNA-dihydrouridine(20a/20b) synthase [NAD(P)(+)]
EC numbers: 1.3.1.90 (tRNA-dihydrouridine(20a/20b) synthase [NAD(P)(+)])
Source identifiers: MetaCyc RXN-12476, ModelSEED rxn22936
MetaNetX MNXR117584
